Organism: Maridesulfovibrio salexigens (strain ATCC 14822 / DSM 2638 / NCIMB 8403 / VKM B-1763) (Desulfovibrio salexigens)

Member: Glycerol-3-phosphate dehydrogenase [NAD(P)+], gene gpsA (Desal_0748), UniProt C6BYZ0, EC 1.1.1.94
  dihydroxyacetone phosphate + NADH + H(+) => sn-glycerol 3-phosphate + NAD(+) [RHEA:11092]
  dihydroxyacetone phosphate + NADPH + H(+) => sn-glycerol 3-phosphate + NADP(+) [RHEA:11096]
  Location: Cytoplasm
  Function: Catalyzes the reduction of the glycolytic intermediate dihydroxyacetone phosphate (DHAP) to sn-glycerol 3-phosphate (G3P), the key precursor for phospholipid synthesis.
  Evidence for the pathway: by sequence model

Pathway: glycerophospholipid metabolism (membrane lipid metabolism) in Maridesulfovibrio salexigens (strain ATCC 14822 / DSM 2638 / NCIMB 8403 / VKM B-1763) (Desulfovibrio salexigens).
